HK1
Type: protein
Organism: Homo sapiens
Identifier: P19367
Protein name: Hexokinase-1

Targets:
- HK1 up-regulates the quantity of alpha-D-glucose 6-phosphate(2-) (small molecule) by chemical modification. PMID 16051738
- HK1 down-regulates the quantity of α-D-glucose (small molecule) by chemical modification. PMID 16051738